# Cortisol
Organism: Homo sapiens

Receptors in cell-cell communication lists:
NR3C1 (Glucocorticoid receptor): listed by MEBOCOST, MetaLinksDB; metabolite nuclear receptor; metabolite activation; metabolite binding; score 999
ABCC3 (ATP-binding cassette sub-family C member 3): listed by MetaLinksDB; metabolite activation; score 700
MC2R (Adrenocorticotropic hormone receptor): listed by MetaLinksDB; metabolite inhibition; score 947
NR3C2 (Mineralocorticoid receptor): listed by MetaLinksDB; metabolite activation; score 863